DIMBOA-glucoside activation

Organisms with evidence: Zea mays
Source: MetaCyc

Identifier: PWY-4441
Pathway class: Metabolite Activation
Expected taxonomic range: Poaceae

Reactions in order:
1. DIMBOA-β-D-glucoside + H2O => DIMBOA + D-glucopyranose + H+ (EC 3.2.1.182; RXN-7082)
   enzyme: DIMBOA glucoside β-D-glucosidase [Zea mays], encoded by Glu1 (P49235); inhibited by dhurrin (competitive)

Genes (1): Glu1
